IcaR regulon
Staphylococcus aureus subsp. aureus N315, RegPrecise 3

Biological process: Intercellular adhesion
Regulator family: TetR
Regulator locus tag: SA2458
Regulog: IcaR - Staphylococcaceae
Regulator type: Transcription factor
Regulation mode: repressor
Size: 5 genes in 2 operons
Method: comparative genomics reconstruction; positions are relative to the first gene's start codon

Regulated operons:
- icaR. Site: ACCTACCTTTCGTTAGTTAGGT at -156 (score 7.2). Genes: icaR (SA2458): icaADBC operon transcriptional regulator.
- icaA-icaD-icaB-icaC. Site: ACCTAACTAACGAAAGGTAGGT at -29 (score 7.2). Genes: icaA (SA2459): polysaccharide intercellular adhesin biosynthesis N-glycosyltransferase (EC 2.4.-.-); icaD (SA2460): polysaccharide intercellular adhesin biosynthesis protein; icaB (SA2461): polysaccharide intercellular adhesin biosynthesis deacetylase (EC 3.-.-.-); icaC (SA2462): polysaccharide intercellular adhesin biosynthesis protein.
